# GLAUCOMA, PRIMARY OPEN ANGLE, JUVENILE-ONSET
Organism: Homo sapiens
Source: DisGeNet, disease

Members (2):
CYP1B1, MYOC